Serine protease HTRA1 (gene HTRA1, UniProt F1N152, HMDBP14514); also called High-temperature requirement A serine peptidase 1, Serine protease 11

Organism: Bos taurus
EC: 3.4.21.-
Specific function: Serine protease with a variety of targets, including extracellular matrix proteins such as fibronectin. HTRA1-generated fibronectin fragments further induce synovial cells to up-regulate MMP1 and MMP3 production. May also degrade proteoglycans, such as aggrecan, decorin and fibromodulin. Through cleavage of proteoglycans, may release soluble FGF-glycosaminoglycan complexes that promote the range and intensity of FGF signals in the extracellular space. Regulates the availability of insulin-like growth factors (IGFs) by cleaving IGF-binding proteins. Inhibits signaling mediated by TGF-beta family members. This activity requires the integrity of the catalytic site, although it is unclear whether TGF-beta proteins are themselves degraded. By acting on TGF-beta signaling, may regulate many physiological processes, including retinal angiogenesis and neuronal survival and maturation during development. Intracellularly, degrades TSC2, leading to the activation of TSC2 downstream targets (By similarity).
Domains: Kazal_2 (PF07648), IGFBP; (PF00219), PDZ_6 (PF17820)

Associated metabolites:
TGF-beta

Gene Ontology:
Cellular component: plasma membrane; cytosol; extracellular region
Molecular function: serine-type endopeptidase activity; insulin-like growth factor binding

References:
PMID 19393038, PMID 9852107